Complex: Kcns3-Kcna5 complex
Organism: Rattus norvegicus
Source: CORUM 5.0

Subunits:
Kcna5
Kcns3